MNXR206473: reaction in the MetaNetX namespace

Reaction: hydrogencarbonate [side 1] + pitavastatin [side 2] = hydrogencarbonate [side 2] + pitavastatin [side 1]
Mass and charge balanced. Transport between compartments.

The same reaction in each source database:
- VMH PTVSTtu: Bicarbonate [cytosol] + pitavastatin [extracellular] => Bicarbonate [extracellular] + pitavastatin [cytosol]
